beta-alanyl-L-ornithine (cpd38368) in ModelSEED biochemistry

formula C8H18N3O3, charge 1; SMILES [NH3+]CCC[C@H](NC(=O)CC[NH3+])C(=O)[O-]; InChIKey BVYMCOYDWKSPFS-LURJTMIESA-O

Synonyms: beta-Ala-L-Orn; betaAla-Orn

ChEBI 143162

Formed in:
- ATP + Ornithine + beta-Alanine <=> ADP + Phosphate + H+ + beta-alanyl-L-ornithine (rxn54689)
Consumed in:
- H2O + beta-alanyl-L-ornithine <=> Ornithine + beta-Alanine (rxn54692)